PCNA: innate immunity interactions
Curated in InnateDB. Organism: Homo sapiens.

- Complex of 3 interactors (physical association). anti bait coimmunoprecipitation, fibroblast of lung, embryonic fibroblast cell line, PMID 22954786
- PCNA interacts with GFI1 (physical association). two hybrid, PMID 19506020
- PCNA interacts with YBX1 (physical association). pull down, epidermal cell, oral cancer cell line, PMID 9927044; anti bait coimmunoprecipitation, epidermal cell, oral cancer cell line, PMID 9927044; affinity chromatography technology, PMID 9927044
- PCNA physically interacts with CDKN1A (physical interaction). affinity chromatography technology, PMID 8861969; coimmunoprecipitation, PMID 7911228; pull down, PMID 16082198; pull down, PMID 16474839; two hybrid, PMID 16189514; pull down, PMID 12930846; pull down, PMID 11350925; two hybrid, PMID 11313979; pull down, PMID 8861969; pull down, PMID 9465025; unspecified method, PMID 15576034; pull down, PMID 9545252; affinity chromatography technology, PMID 8647134; affinity chromatography technology, PMID 9178907; coimmunoprecipitation, PMID 9467962; two hybrid, PMID 7780738; two hybrid, PMID 9705499; coimmunoprecipitation, PMID 9632134; coimmunoprecipitation, PMID 11302688; coimmunoprecipitation, PMID 9546435; coimmunoprecipitation, PMID 8662825; isothermal titration calorimetry, PMID 15576034; isothermal titration calorimetry, PMID 23139781; pull down, PMID 22383522; pull down, PMID 7911228; unspecified method, PMID 7780738; two hybrid, PMID 21988832